MNXR167319: reaction in the MetaNetX namespace

Reaction: (5Z,8Z,11Z,14Z)-eicosatetraenoyl-CoA (MNXM1104493) + 1-(9Z-octadecenoyl)-sn-glycero-3-phosphoethanolamine (MNXM32955) = 1-(9Z)-octadecenoyl-2-(5Z,8Z,11Z,14Z)-eicosatetraenoyl-sn-glycero-3-phosphoethanolamine (MNXM71702) + CoA (MNXM727276)
Mass and charge balanced.
Compounds:
- (5Z,8Z,11Z,14Z)-eicosatetraenoyl-CoA (MNXM1104493; chebi:57368), C41H62N7O17P3S, charge -4, SMILES CCCCC/C=C\C/C=C\C/C=C\C/C=C\CCCC(=O)SCCNC(=O)CCNC(=O)[C@H](O)C(C)(C)COP(=O)([O-])OP(=O)([O-])OC[C@H]1O[C@@H](N2C=NC3=C2N=CN=C3N)[C@H](O)[C@@H]1OP(=O)([O-])[O-]
- 1-(9Z-octadecenoyl)-sn-glycero-3-phosphoethanolamine (MNXM32955; chebi:74971), C23H46NO7P, charge 0, SMILES CCCCCCCC/C=C\CCCCCCCC(=O)OC[C@@H](O)COP(=O)([O-])OCC[NH3+]
- 1-(9Z)-octadecenoyl-2-(5Z,8Z,11Z,14Z)-eicosatetraenoyl-sn-glycero-3-phosphoethanolamine (MNXM71702; chebi:74975), C43H76NO8P, charge 0, SMILES CCCCC/C=C\C/C=C\C/C=C\C/C=C\CCCC(=O)O[C@H](COC(=O)CCCCCCC/C=C\CCCCCCCC)COP(=O)([O-])OCC[NH3+]
- CoA (MNXM727276; chebi:57287), C21H32N7O16P3S, charge -4, SMILES CC(C)(COP(=O)([O-])OP(=O)([O-])OC[C@H]1O[C@@H](N2C=NC3=C2N=CN=C3N)[C@H](O)[C@@H]1OP(=O)([O-])[O-])[C@@H](O)C(=O)NCCC(=O)NCCS

The same reaction in each source database:
- Rhea 37495: 1-(9Z-octadecenoyl)-sn-glycero-3-phosphoethanolamine + (5Z,8Z,11Z,14Z)-eicosatetraenoyl-CoA = 1-(9Z)-octadecenoyl-2-(5Z,8Z,11Z,14Z)-eicosatetraenoyl-sn-glycero-3-phosphoethanolamine + CoA
